MNXR157321: Fatty Acid Beta Oxidation (C10:3->C10:2), Mitochondrial

Reaction: H(+) (MNXM1) + NADPH (MNXM738702) + (2E,4Z,7Z)-decatrienoyl-CoA (MNXM744686) = NADP(+) (MNXM5) + 3,7-Decadienoyl Coenzyme A (MNXM744422)
Mass and charge balanced.
Compounds:
- H(+) (MNXM1; mnx:PROTON), H, charge 1, SMILES [H+]
- NADPH (MNXM738702; chebi:57783), C21H26N7O17P3, charge -4, SMILES NC(=O)C1=CN([C@@H]2O[C@H](COP(=O)([O-])OP(=O)([O-])OC[C@H]3O[C@@H](N4C=NC5=C4N=CN=C5N)[C@H](OP(=O)([O-])[O-])[C@@H]3O)[C@@H](O)[C@H]2O)C=CC1
- (2E,4Z,7Z)-decatrienoyl-CoA (MNXM744686; chebi:233851), C31H44N7O17P3S, charge -4, SMILES CC/C=C\C/C=C\C=C\C(=O)SCCNC(=O)CCNC(=O)[C@H](O)C(C)(C)COP(=O)([O-])OP(=O)([O-])OC[C@H]1O[C@@H](N2C=NC3=C2N=CN=C3N)[C@H](O)[C@@H]1OP(=O)([O-])[O-]
- NADP(+) (MNXM5; chebi:58349), C21H25N7O17P3, charge -3, SMILES NC(=O)C1=CC=C[N+]([C@@H]2O[C@H](COP(=O)([O-])OP(=O)([O-])OC[C@H]3O[C@@H](N4C=NC5=C4N=CN=C5N)[C@H](OP(=O)([O-])[O-])[C@@H]3O)[C@@H](O)[C@H]2O)=C1
- 3,7-Decadienoyl Coenzyme A (MNXM744422; biggM:3decdicoa), C31H46N7O17P3S, charge -4, SMILES CC/C=C\CC/C=C\CC(=O)SCCNC(=O)CCNC(=O)[C@H](O)C(C)(C)COP(=O)([O-])OP(=O)([O-])OC[C@H]1O[C@@H](N2C=NC3=C2N=CN=C3N)[C@H](O)[C@@H]1OP(=O)([O-])[O-]

The same reaction in each source database:
- BiGG FAOXC103C102m (Fatty Acid Beta Oxidation (C10:3->C10:2), Mitochondrial): Nicotinamide adenine dinucleotide phosphate + 3,7-Decadienoyl Coenzyme A = H+ + Nicotinamide adenine dinucleotide phosphate - reduced + 2,4,7-Decatrienoyl Coenzyme A
- BiGG FAOXC103C102x (Fatty Acid Beta Oxidation (C10:3->C10:2), Peroxisomal): Nicotinamide adenine dinucleotide phosphate + 3,7-Decadienoyl Coenzyme A = H+ + Nicotinamide adenine dinucleotide phosphate - reduced + 2,4,7-Decatrienoyl Coenzyme A
